Organism: Homo sapiens
Type: enzyme
EC: 2.4.1.17
Location: Endoplasmic reticulum membrane; Microsome membrane; Single-pass membrane protein (Potential); Single-pass membrane protein (Potential)
General function: Involved in transferase activity, transferring hexosyl groups
Specific function: UDPGTs are of major importance in the conjugation and subsequent elimination of potentially toxic xenobiotics and endogenous compounds. This isozyme displays activity toward several classes of xenobiotic substrates, including simple phenolic compounds, 7-hydroxylated coumarins, flavonoids, anthraquinones, and certain drugs and their hydroxylated metabolites. It also catalyzes the glucuronidation of endogenous estrogens and androgens.
Domains: UDPGT (PF00201)

Reactions:
Uridine diphosphate glucuronic acid + acceptor = Uridine 5'-diphosphate + acceptor beta-D-glucuronoside (experimental data)
reaction R01383 (experimental data)
reaction R02358 (experimental data)
reaction R02389 (experimental data)
reaction R02478 (experimental data)
reaction R02502 (experimental data)
all-trans-Retinoic acid + Uridine diphosphate glucuronic acid = Retinoyl b-glucuronide + Uridine 5'-diphosphate (experimental data; R02902)
reaction R03091 (experimental data)
reaction R04352 (experimental data)
reaction R04353 (experimental data)
2-Methoxyestradiol + Uridine diphosphate glucuronic acid = 2-Methoxy-estradiol-17b 3-glucuronide + Uridine 5'-diphosphate (experimental data; R04354)
reaction R04683 (experimental data)
reaction R07106 (experimental data)
reaction R08259 (experimental data)
reaction R08261 (experimental data)
reaction R08262 (experimental data)
reaction R08263 (experimental data)
reaction R08615 (experimental data)
4-(Methylnitrosamino)-1-(3-pyridyl)-1-butanol + Uridine diphosphate glucuronic acid = 4-(Methylnitrosamino)-1-(3-pyridyl)-1-butanol glucuronide + Uridine 5'-diphosphate (experimental data; R09426)
4-(Methylnitrosamino)-1-(3-pyridyl)-1-butanol + Uridine diphosphate glucuronic acid = NNAL-N-glucuronide + Uridine 5'-diphosphate (experimental data; R09427)
Uridine diphosphate glucuronic acid + Acceptor = Uridine 5'-diphosphate + Acceptor beta-D-glucuronoside (experimental data; R09428)

Associated metabolites:
Androsterone glucuronide; Testosterone glucuronide; 2-Methoxyestrone 3-glucuronide; Estrone glucuronide; 5-alpha-Dihydrotestosterone glucuronide; 17-beta-Estradiol-3-glucuronide; 4-Hydroxyandrostenedione glucuronide; 17-beta-Estradiol glucuronide; Pregnanediol 3-O-glucuronide; 3,17-Androstanediol glucuronide; 17-alpha-Estradiol-3-glucuronide; Ethyl glucuronide (PMID 16139098); Dehydroisoandrosterone 3-glucuronide; Estriol-3-glucuronide; 6-Dehydrotestosterone glucuronide; 11-Oxo-androsterone glucuronide; 3-alpha-Androstanediol glucuronide; Retinyl beta-glucuronide (PMID 8600986); Aldosterone 18-glucuronide; Dehydroepiandrosterone 3-glucuronide; Estradiol-17alpha 3-D-glucuronoside; 11-beta-Hydroxyandrosterone-3-glucuronide; 3-alpha,20-alpha-Dihydroxy-5-beta-pregnane 3-glucuronide; 15-Hydroxynorandrostene-3,17-dione glucuronide; Estriol 3-sulfate 16-glucuronide; Tetrahydroaldosterone-3-glucuronide; 17-Hydroxyandrostane-3-glucuronide; 11-Hydroxyprogesterone 11-glucuronide; 3-alpha-hydroxy-5-alpha-androstane-17-one 3-D-glucuronide; 2-Methoxyestrone; Androsterone; Bilirubin; Estrone; Estradiol; Estriol; Testosterone; Uridine 5'-diphosphate; 2-Methoxyestradiol; Etiocholanolone; 3-Methoxy-4-hydroxyphenylglycol glucuronide; Valproic acid glucuronide; Uridine diphosphate glucuronic acid; Cotinine glucuronide; trans-3-Hydroxycotinine glucuronide; Nicotine glucuronide; all-trans-Retinoic acid; Isovalerylglucuronide; Lithocholate 3-O-glucuronide; Cholic acid glucuronide; Glycochenodeoxycholic acid 3-glucuronide; Deoxycholic acid 3-glucuronide; Testosterone sulfate; Retinoyl b-glucuronide; Bilirubin diglucuronide; Etiocholanolone glucuronide; Codeine; 2-Methoxy-estradiol-17b 3-glucuronide; Estriol-16-Glucuronide; 1-Salicylate glucuronide; Indoxyl glucuronide; Cortolone-3-glucuronide; Phenethylamine glucuronide; Benzoyl glucuronide (Benzoic acid); Thyroxine glucuronide; Tyramine glucuronide; Dopamine glucuronide; Cholesterol glucuronide; Palmitoyl glucuronide; Bilirubin glucuronide; Estriol-17-glucuronide; Ketoprofen glucuronide; Epinephrine glucuronide; Dextrorphan O-glucuronide; 25-Hydroxyvitamin D2-25-glucuronide; Ibuprofen glucuronide; Vitamin D2 3-glucuronide; Triiodothyronine glucuronide; Octanoylglucuronide; 2-Phenylethanol glucuronide; Cholestane-3,7,12,25-tetrol-3-glucuronide; 25-Hydroxyvitamin D2 25-(beta-glucuronide); (23S)-23,25-dihdroxy-24-oxovitamine D3 23-(beta-glucuronide); 6-Hydroxy-5-methoxyindole glucuronide; 5-Hydroxy-6-methoxyindole glucuronide; Morphine (PMID 20071451); Ezetimibe (PMID 14977865, 15871634); 2,2,2-Trichloroethanol; Trichloroethanol glucuronide; SN-38; SN38 glucuronide; Codeine-6-glucuronide; Morphine-3-glucuronide; Morphine-6-glucuronide; Water; D-Glucuronic acid; 4-(Methylnitrosamino)-1-(3-pyridyl)-1-butanol; 4-(Methylnitrosamino)-1-(3-pyridyl)-1-butanol glucuronide; NNAL-N-glucuronide

Pathways:
Acetaminophen Metabolism Pathway (SMP00640); Ascorbate and aldarate metabolism (map00053); Chemical carcinogenesis - DNA adducts (map05204); Drug metabolism - cytochrome P450 (map00982); Drug metabolism - other enzymes (map00983); Metabolism of xenobiotics by cytochrome P450 (map00980); Morphine Action Pathway (SMP00406); Morphine Metabolism Pathway (SMP00622); Pentose and glucuronate interconversions (map00040); Porphyrin and chlorophyll metabolism (map00860); Retinol metabolism (map00830); Starch and sucrose metabolism (map00500); Steroid hormone biosynthesis (map00140)

Gene Ontology:
Biological process: cellular glucuronidation; steroid metabolic process; xenobiotic metabolic process
Cellular component: integral to membrane; endoplasmic reticulum membrane
Function: catalytic activity; transferase activity, transferring hexosyl groups; transferase activity, transferring glycosyl groups; transferase activity
Molecular function: glucuronosyltransferase activity
Process: metabolic process

References:
PMID 19159218, PMID 15815621, PMID 8399210, PMID 7835232, PMID 9295060, PMID 2116769, PMID 15618667

Protein: UDP-glucuronosyltransferase 2B15 (gene UGT2B15, UniProt P54855, HMDBP00481, locus 4q13); also called HLUG4, UDP-glucuronosyltransferase 2B8, UDPGT 2B15, UDPGT 2B8, UDPGTh-3